4-Aminocatechol (cpd19616) in ModelSEED biochemistry

formula C6H7NO2, charge 0, mass 125.0; SMILES Nc1ccc(O)c(O)c1; InChIKey KDHUXRBROABJBC-UHFFFAOYSA-N

Synonyms: 3,4-Dihydroxyaniline; 4-Amino-1,2-benzenediol; 4-aminobenzene-1,2-diol

KEGG C18351

Formed in:
- 3-Hydroxyaminophenol <=> 4-Aminocatechol (rxn16144, EC 5.4.4.3)
- NADH + O2 + Aniline => NAD + H+ + 4-Aminocatechol (rxn21894, EC 1.14.12.-)
Consumed in:
- H2O + H+ + 4-Aminocatechol => NH3 + Hydroxyquinol (rxn16145)
- 3 H+ + 4-Aminocatechol <=> NH3 + Catechol (rxn21897)